MetaCyc pathway: GDP-mannose biosynthesis

6 reactions in ModelSEED biochemistry, ordered through shared intermediates.

1. rxn01329 | D-mannose 6-phosphate 1,6-phosphomutase | D-mannose-6-phosphate <=> D-Mannose1-phosphate | EC 5.4.2.8; dG'0 1.3 +/- 0.9 kcal/mol (openTECR)
2. rxn00641 | GTP:alpha-D-mannose-1-phosphate guanylyltransferase | GTP + H+ + D-Mannose1-phosphate <=> PPi + GDP-mannose | EC 2.7.7.13; dG'0 -0.6 +/- 0.0 kcal/mol (openTECR)
3. rxn02380 | beta-D-Glucose 6-phosphate ketol-isomerase | beta-D-Glucose 6-phosphate <=> D-fructose-6-phosphate | EC 5.3.1.9; dG'0 0.7 +/- 0.3 kcal/mol (openTECR)
4. rxn15270 | D-mannose-6-phosphate aldose-ketose-isomerase | D-mannose-6-phosphate <=> beta-D-Fructose 6-phosphate | EC 5.3.1.8; dG'0 0.7 +/- 0.3 kcal/mol (openTECR)
5. rxn20522 | glucose-6-phosphate isomerase | beta-D-Glucose 6-phosphate <=> beta-D-Fructose 6-phosphate | EC 5.3.1.9; dG'0 0.7 +/- 0.3 kcal/mol (openTECR)
6. rxn33838 | Glucose 6 Phosphate Isomerase | D-glucose-6-phosphate <=> beta-D-Fructose 6-phosphate | EC 5.3.1.9; dG'0 0.7 +/- 0.3 kcal/mol (openTECR)

Classes: GDP-sugar Biosynthesis; Sugar Nucleotide Biosynthesis; Sugar Biosynthesis; Carbohydrate Biosynthesis

Contained in: colanic acid building blocks biosynthesis; superpathway of GDP-mannose-derived O-antigen building blocks biosynthesis

Contains: D-mannose degradation; D-sorbitol biosynthesis I; mannitol biosynthesis